Complex: RuvAB Holliday junction DNA helicase complex
Organism: Escherichia coli K-12
Complex Portal accession: CPX-5124
Assembly: Heterohexadecamer

ATP-dependent helicase that catalyzes Holliday junction branch migration, the process by which base pairs on homologous DNA strands are consecutively exchanged at a Holliday junction, moving the branch point up or down the DNA sequence. RuvAB unwinds the duplex DNA, final resolution requires the subsequent formation of the RuvABC complex (CPX-5125). The removal of these four-way DNA intermediates during late-stage recombination: is crucial for chromosome segregation.

Properties: The RuvAB-Holliday junction complex is a dumbbell-shaped tripartite structure, in which ruvA is flanked by two oppositely oriented hexameric rings of ruvB. It is still unclear whether one or two ruvA tetramers bind to a junction with high affinity, and the two ruvB hexamers bind to opposing arms of the junction flanking the ruvA tetramer. The two ruvB motors rotate opposing arms of the open Holliday junction structure, effectively pumping DNA into and through the RuvAB complex, and, in doing so, convert homoduplex DNA into heteroduplex. The four acidic pins on ruvA act as guides that facilitate unwinding and strand exchange. ruvA stimulates the weak ATPase activity of ruvB in the presence of DNA, resulting in RuvB rotating the recombined strands while pulling them out of the junction, but not separating the strands.

Gene Ontology: Holliday junction helicase complex (GO:0009379); recombinational repair (GO:0000725); four-way junction helicase activity (GO:0009378); four-way junction DNA binding (GO:0000400); ATP binding (GO:0005524)

Components:
ruvA (Holliday junction branch migration complex subunit RuvA, UniProt P0A809), 4 copies
ruvB (Holliday junction branch migration complex subunit RuvB, UniProt P0A812), 12 copies

EC: 3.6.4.12
Rhea reactions: RHEA:13065
Evidence: physical interaction evidence used in manual assertion (ECO:0000353); intact:EBI-16210325
References: PMID 25183833, PMID 8832889